DEG1 (SGD:S000001895)
GO-CAM causal activity model. Organism: Saccharomyces cerevisiae S288C.

Annotated activities:
- DEG1 acts in mRNA pseudouridine synthesis [PMID 25192136]
- DEG1 has tRNA pseudouridine(38/39) synthase activity; occurs in cytoplasm; part of tRNA pseudouridine synthesis [PMID 9430663]
- DEG1 has tRNA pseudouridine(38/39) synthase activity; occurs in mitochondrion; part of tRNA pseudouridine synthesis [PMID 9430663]
Other statements:
- DEG1 (located in nucleus) [PMID 9430663]
- tRNA pseudouridine(38/39) synthase activity